7-cyano-7-deazaguanine biosynthesis in Ruegeria pomeroyi (strain ATCC 700808 / DSM 15171 / DSS-3) (Silicibacter pomeroyi)

Class: Purine metabolism

Member: 7-cyano-7-deazaguanine synthase, gene queC (SPO3751), UniProt Q5LM13, EC 6.3.4.20
  7-carboxy-7-carbaguanine + NH4(+) + 2 ATP => 7-cyano-7-carbaguanine + 2 AMP + 2 diphosphate + 2 H(+) [RHEA:27982]
  7-carboxy-7-carbaguanine + ATP + H(+) => 7-carboxyadenylyl-7-carbaguanine + diphosphate [RHEA:85175]
  7-carboxyadenylyl-7-carbaguanine + NH4(+) => 7-amido-7-carbaguanine + AMP + 2 H(+) [RHEA:85179]
  7-amido-7-carbaguanine + ATP => 7-iminomethyladenylyl-7-carbaguanine + diphosphate [RHEA:85183]
  7-iminomethyladenylyl-7-carbaguanine => 7-cyano-7-carbaguanine + AMP + H(+) [RHEA:85187]
  Cofactors: Zn(2+)
  Function: Catalyzes the ATP-dependent conversion of 7-carboxy-7-deazaguanine (CDG) to 7-cyano-7-deazaguanine (preQ(0)).
  Evidence for the pathway: by sequence model
